Equation: 3,7,11,15-tetramethylhexadecanoate + ATP + CoA = phytanoyl-CoA + AMP + diphosphate
Participants:
- 3,7,11,15-tetramethylhexadecanoate [phytanate]: CHEBI:37257; formula C20H39O2, charge -1; SMILES CC(C)CCCC(C)CCCC(C)CCCC(C)CC(=O)[O-]
- ATP [ATP(4−)]: CHEBI:30616; formula C10H12N5O13P3, charge -4; SMILES Nc1ncnc2c1ncn2[C@@H]1O[C@H](COP(=O)([O-])OP(=O)([O-])OP(=O)([O-])[O-])[C@@H](O)[C@H]1O
- CoA [coenzyme A(4−)]: CHEBI:57287; formula C21H32N7O16P3S, charge -4; SMILES CC(C)(COP(=O)([O-])OP(=O)([O-])OC[C@H]1O[C@@H](n2cnc3c(N)ncnc32)[C@H](O)[C@@H]1OP(=O)([O-])[O-])[C@@H](O)C(=O)NCCC(=O)NCCS
- phytanoyl-CoA [phytanoyl-CoA(4−)]: CHEBI:57391; formula C41H70N7O17P3S, charge -4; SMILES CC(C)CCCC(C)CCCC(C)CCCC(C)CC(=O)SCCNC(=O)CCNC(=O)[C@H](O)C(C)(C)COP(=O)([O-])OP(=O)([O-])OC[C@H]1O[C@@H](n2cnc3c(N)ncnc32)[C@H](O)[C@@H]1OP(=O)([O-])[O-]
- AMP [adenosine 5'-monophosphate(2−)]: CHEBI:456215; formula C10H12N5O7P, charge -2; SMILES Nc1ncnc2c1ncn2[C@@H]1O[C@H](COP(=O)([O-])[O-])[C@@H](O)[C@H]1O
- diphosphate [diphosphate(3−)]: CHEBI:33019; formula HO7P2, charge -3; SMILES O=P([O-])([O-])OP(=O)([O-])O
Reaction SMILES (left to right): CC(C)CCCC(C)CCCC(C)CCCC(C)CC(=O)[O-].NC1=NC=NC2=C1N=CN2[C@@H]1O[C@H](COP(=O)([O-])OP(=O)([O-])OP(=O)([O-])[O-])[C@@H](O)[C@H]1O.CC(C)(COP(=O)([O-])OP(=O)([O-])OC[C@H]1O[C@@H](N2C=NC3=C2N=CN=C3N)[C@H](O)[C@@H]1OP(=O)([O-])[O-])[C@@H](O)C(=O)NCCC(=O)NCCS>>CC(C)CCCC(C)CCCC(C)CCCC(C)CC(=O)SCCNC(=O)CCNC(=O)[C@H](O)C(C)(C)COP(=O)([O-])OP(=O)([O-])OC[C@H]1O[C@@H](N2C=NC3=C2N=CN=C3N)[C@H](O)[C@@H]1OP(=O)([O-])[O-].NC1=NC=NC2=C1N=CN2[C@@H]1O[C@H](COP(=O)([O-])[O-])[C@@H](O)[C@H]1O.O=P([O-])([O-])OP(=O)([O-])O
Status: approved, chemically balanced.
Specific form of: 3-methyl fatty acid + ATP + CoA = a 3-methyl fatty acyl-CoA + AMP + diphosphate (RHEA:44004)

Enzymes curated in Swiss-Prot (7 proteins, 4 organisms):
- Homo sapiens (Human): SLC27A2 (O14975; physiological direction left-to-right; experimental; PMID:10198260); ACSL1 (P33121; physiological direction left-to-right; by similarity)
- Rattus norvegicus (Rat): Acsl1 (P18163; physiological direction left-to-right; experimental; PMID:10198260, PMID:8978480); Slc27a2 (P97524; physiological direction left-to-right; by similarity)
- Cavia porcellus (Guinea pig): ACSL1 (Q9JID6; physiological direction left-to-right; by similarity)
- Mus musculus (Mouse): Slc27a2 (O35488; physiological direction left-to-right; by similarity); Acsl1 (P41216; physiological direction left-to-right; by similarity)

Literature: PMID:10198260, PMID:8978480, PMID:3753503

Enzyme classification: EC 6.2.1.24, phytanate--CoA ligase
Gene Ontology function: GO:0050197 phytanate-CoA ligase activity
Cross-references: MetaCyc PHYTANATE--COA-LIGASE-RXN; Reactome R-HSA-389622.3; KEGG R03631
Rhea entry RHEA:21380.
